Caption: Current therapeutics targeting the HGF/MET signaling pathway. NK4, a four-kringles-containing intracellular fragment of HGF, was identified as a competitive inhibitor of HGF/MET signaling through suppression of specific binding of HGF to the receptor. An engineered soluble MET receptor, decoy MET, interferes with HGF binding to MET. L2G7 is an anti-HGF monoclonal antibody that suppresses tumor growth by inhibition of the MET signaling pathway. A neutralizing, fully human monoclonal antibody against human and nonhuman primate HGF, AMG 102, inhibited HGF-induced c-MET autophosphorylation. A novel OA-5D5 anti-c-MET antibody suppresses the growth of U87MG cells. An adenosine triphosphateanalog, K252a, potently inhibits HGF-mediated morphology changes and suppresses MET-mediated proliferation. A selective small molecular inhibitor, PHA-665752, inhibits the catalytic activity of c-MET and downstream kinases. PHA-665752 also suppresses the HGF-driven cell growth, motility, and morphology changes. SU11271, a potent and selective pyrrole-indolinone inhibitor of MET tyrosine kinase, suppresses HGF-mediated cell proliferation, survival, and invasion in various cancer cells. SU11274 reduces the activity of constitutively active TPR-MET fusion protein, followed by inducing apoptosis in cells transformed by the oncogenic TPR-MET. Crizotinib, a dual inhibitor of MET and ALK tyrosine kinases, inhibits cells dependent upon c-MET or ALK activity. Cabozantinib, a multityrosine kinase inhibitor, suppresses the activity of MET and vascular endothelial growth factor receptor 2. Tivantinib, a potent small molecular inhibitor of c-MET, induces cell-cycle arrest and inhibits the invasive growth of various cancer cells.Abbreviations: ALK, anaplastic lymphoid kinase; HGF, hepatocyte growth factor; OA-5D5, one-armed 5D5.
Paper: Targeting the epithelial to mesenchymal transition in glioblastoma: the emerging role of MET signaling. Jin-Ku Lee, et al. Onco Targets Ther. 2014;7:1933-1944. PMC4211615, F3
Pathway figure: Current therapeutics targeting the HGF/MET signaling pathway
